Dimethylallyl diphosphate biosynthesis in Gloeothece citriformis (strain PCC 7424) (Cyanothece sp. (strain PCC 7424))

Class: Isoprenoid biosynthesis

Sub-pathway: dimethylallyl diphosphate from (2E)-4-hydroxy-3-methylbutenyl diphosphate
Step 1 of 1: 4-hydroxy-3-methylbut-2-enyl diphosphate reductase, gene ispH (PCC7424_4926), UniProt B7KEG3, EC 1.17.7.4
  isopentenyl diphosphate + 2 oxidized [2Fe-2S]-[ferredoxin] + H2O = (2E)-4-hydroxy-3-methylbut-2-enyl diphosphate + 2 reduced [2Fe-2S]-[ferredoxin] + 2 H(+) [RHEA:24488]
  dimethylallyl diphosphate + 2 oxidized [2Fe-2S]-[ferredoxin] + H2O = (2E)-4-hydroxy-3-methylbut-2-enyl diphosphate + 2 reduced [2Fe-2S]-[ferredoxin] + 2 H(+) [RHEA:24825]
  Cofactors: [4Fe-4S] cluster
  Evidence for the pathway: by sequence model
